Pathway figure: Metabolic potential of Acidilobus-like populations from YNP deduced from coding sequences obtained from metagenome assemblies
Paper: Predominant Acidilobus-Like Populations from Geothermal Environments in Yellowstone National Park Exhibit Similar Metabolic Potential in Different Hypoxic Microbial Communities. Z. J. Jay, et al. Appl Environ Microbiol. 2014 Jan;80(1):294-305. PMC3911027, F4
Automatic matches of the figure's words to Homo sapiens gene names (unchecked): MAL, FADD, POR, HBD, PDC

Caption: Metabolic potential of Acidilobus-like populations from YNP deduced from coding sequences obtained from metagenome assemblies. Dotted lines indicate enzymes not identified in all assemblies (see Table S4 in the supplemental material). GDH, glucose dehydrogenase; GAD, gluconate dehydratase; AOR, aldehyde:ferredoxin oxidoreductase; PYK, pyruvate kinase; PPDK, pyruvate, phosphate dikinase; HK, ADP-dependent hexokinase; PGI, phosphoglucose isomerase; PFK, ATP-dependent phosphofructokinase; TIM, triosephosphate isomerase; GK, glycerate kinase; RMP, ribulose monophosphate pathway; HPS, 3-hexulose-6-phosphate synthase; RP I, ribose-5-phosphate isomerase; PPS, phosphorybosyl pyrophosphate synthase; CoASH, coenzyme A-SH; PDC, pyruvate decarboxylase; LD, lactate dehydrogenase; AD, alcohol dehydrogenase; AK, acetate/butyrate kinase; GD, glutamate dehdyrogenase; ACS, acetyl-CoA synthetase; SCS, succinyl-CoA synthetase.
